MNXR196974: reaction in the MetaNetX namespace

Reaction: tirandamycin F (MNXM1368545) + H(+) (MNXM1) + O2 (MNXM735438) + NADPH (MNXM738702) = tirandamycin E (MNXM1368607) + NADP(+) (MNXM5) + H2O (WATER)
Mass and charge balanced.
EC numbers: 1.14.13.M7

The same reaction in each source database:
- ModelSEED rxn47636: NADPH + O2 + H+ + tirandamycin F = H2O + NADP + tirandamycin E
